Ras-like protein family member 10B
KEGG ortholog K07851
Symbol: RASL10B

Functional classification:
- KEGG Orthology (KO) > Brite Hierarchies > Protein families: signaling and cellular processes > GTP-binding proteins
- GTP-binding proteins > Small (monomeric) G-proteins > Ras Family > Others

Genes in model organisms:
- Homo sapiens (human): RASL10B
- Mus musculus (house mouse): Rasl10b
- Drosophila melanogaster (fruit fly): CG14669
- Rattus norvegicus (rat): Rasl10b
- Danio rerio (zebrafish): rasl10a, rasl10b

References:
- Rybkin II et al. Regulation of atrial natriuretic peptide secretion by a novel Ras-like protein. J Cell Biol 179:527-37 (2007) doi:10.1083/jcb.200707101
